MNXR167332: reaction in the MetaNetX namespace

Reaction: (5Z,8Z,11Z,14Z)-eicosatetraenoyl-CoA (MNXM1104493) + a 1-acyl-sn-glycero-3-phospho-L-serine (MNXM733045) = 1-acyl-2-(5Z,8Z,11Z,14Z-eicosatetraenoyl)-sn-glycero-3-phospho-L-serine (MNXM146781) + CoA (MNXM727276)
Not balanced or not checked.

The same reaction in each source database:
- Rhea 37571: a 1-acyl-sn-glycero-3-phospho-L-serine + (5Z,8Z,11Z,14Z)-eicosatetraenoyl-CoA = 1-acyl-2-(5Z,8Z,11Z,14Z-eicosatetraenoyl)-sn-glycero-3-phospho-L-serine + CoA
